Possible Homo sapiens genes, matched automatically to the figure's text: MTOR, DAAM2, GC, ZBTB16, FLT3, CLOCK, DDIT4, NR1D2, PER1, PER2, FKBP5, DUSP1, ADAMTS1, TXK, CEBPB, MAPK8, MAPK1, CLEC4E, MAPK14

Caption: Twelve of the top-25 ranked genes in the PLSR onesample and PLSR two-sample differential models (indicated by a red asterisk) are linked in a network that is driven by glucocorticoid signaling. Glucocorticoid (GC) acting via glucocorticoid receptors (GR) has been shown to stimulate the expression of thousands of genes in human peripheral blood (). GR is inactive when it is bound by a group of chaperone molecules that includes FKBP5 (). Active GR binds to GC response elements (GRE) in the promoters and induces the expression of GC-regulated genes, which include peripheral circadian clock genes such as PER1 and PER2 (; ; ), but also in many other genes such as FKBP5 (). GR can also induce the rhythmic expression of NR1D2 (). GC induces the expression of the phosphatase DUSP1 (), which supresses the inflammatory response by inhibiting MAP kinases (). GC down-regulates the expression of the tyrosine kinase TXK, which regulates T-cell development (). GR increases the activity of CEBPB (), which is a transcription factor whose expression is increased during macrophage differentiation and mediates the expression of inflammatory mediators including CLEC4E (). GC reduces the expression of the metalloproteinase ADAMTS1 that regulates extracellular matrix function (). GC inhibits WNT signaling (). DAAM2 binds to and stabilizes DVL enhancing WNT signaling during cell development (). The MTOR signaling pathway senses nutrient stress and interacts with components of the WNT signaling pathway (). DDIT4 is a repressor of MTOR () and is transcriptionally up-regulated by GC in response to stress and fasting (; ). FLT3 is a tyrosine kinase that binds to GR and potentiates its signaling (). FLT3 also regulates dendritic cell development by activating mTOR signaling (). ZBTB16 is a transcriptional repressor that is enhanced by GC and regulates GC response genes and affects GC-induced apoptosis (, ).DOI: http://dx.doi.org/10.7554/eLife.20214.020
Paper: Blood transcriptome based biomarkers for human circadian phase. Emma E Laing, et al. eLife. 2017;6:e20214. PMC5318160, SF5_1
Pathway figure: Glucocorticoid-driven network links many of the top-ranked PLSR genes
